EC 2.8.1.4: tRNA uracil 4-sulfurtransferase

Reaction catalysed:
- [ThiI sulfur-carrier protein]-S-sulfanyl-L-cysteine + a uridine in tRNA + 2 reduced [2Fe-2S]-[ferredoxin] + ATP + H(+) = [ThiI sulfur-carrier protein]-L-cysteine + a 4-thiouridine in tRNA + 2 oxidized [2Fe-2S]-[ferredoxin] + AMP + diphosphate
Other names: tRNA sulfurtransferase
Comments:
- The enzyme, found in bacteria and archaea, is activated by EC 2.8.1.7, which transfers a sulfur atom to an internal L-cysteine residue, forming a cysteine persulfide.
- The activated enzyme then transfers the sulfur to a uridine in a tRNA chain in a reaction that requires ATP.
- The enzyme from the bacterium Escherichia coli forms 4-thiouridine only at position 8 of tRNA.
- The enzyme also participates in the biosynthesis of the thiazole moiety of thiamine, but different domains are involved in the two processes.
Class: Transferases (EC 2.-.-.-) > Transferring sulfur-containing groups (EC 2.8.-.-) > Sulfurtransferases (EC 2.8.1.-)
Rhea reactions: [ThiI sulfur-carrier protein]-S-sulfanyl-L-cysteine + a uridine in tRNA + 2 reduced [2Fe-2S]-[ferredoxin] + ATP + H(+) = [ThiI sulfur-carrier protein]-L-cysteine + a 4-thiouridine in tRNA + 2 oxidized [2Fe-2S]-[ferredoxin] + AMP + diphosphate (RHEA:24176)
Pathways recorded on its proteins:
- Cofactor biosynthesis; thiamine diphosphate biosynthesis (287)

Swiss-Prot proteins (287 in 287 organisms):
- Acetivibrio thermocellus (strain ATCC 27405 / DSM 1237 / JCM 9322 / NBRC 103400 / NCIMB 10682 / NRRL B-4536 / VPI 7372) (Clostridium thermocellum): thiI (A3DEB6)
- Acholeplasma laidlawii (strain PG-8A): thiI (A9NHG7)
- Actinobacillus succinogenes (strain ATCC 55618 / DSM 22257 / CCUG 43843 / 130Z): thiI (A6VQ53)
- Aeromonas hydrophila subsp. hydrophila (strain ATCC 7966 / DSM 30187 / BCRC 13018 / CCUG 14551 / JCM 1027 / KCTC 2358 / NCIMB 9240 / NCTC 8049): thiI (A0KIY0)
- Aeromonas salmonicida (strain A449): thiI (A4SP64)
- Aeropyrum pernix (strain ATCC 700893 / DSM 11879 / JCM 9820 / NBRC 100138 / K1): thiI (Q9YEW8)
- Agathobacter rectalis (strain ATCC 33656 / DSM 3377 / JCM 17463 / KCTC 5835 / VPI 0990) (Eubacterium rectale): thiI (C4ZAY9)
- Aliivibrio fischeri (strain ATCC 700601 / ES114) (Vibrio fischeri): thiI (Q5E6Y5)
- Aliivibrio fischeri (strain MJ11) (Vibrio fischeri): thiI (B5FBH1)
- Aliivibrio salmonicida (strain LFI1238) (Vibrio salmonicida (strain LFI1238)): thiI (B6EIB2)
- Alkaliphilus metalliredigens (strain QYMF): thiI (A6TQ96)
- Alkaliphilus oremlandii (strain OhILAs) (Clostridium oremlandii (strain OhILAs)): thiI (A8MHS1)
- Anoxybacillus flavithermus (strain DSM 21510 / WK1): thiI (B7GGQ4)
- Archaeoglobus fulgidus (strain ATCC 49558 / DSM 4304 / JCM 9628 / NBRC 100126 / VC-16): thiI (O29382)
- Azotobacter vinelandii (strain DJ / ATCC BAA-1303): thiI (C1DHW2)
- Bacillus anthracis: thiI (Q81KU0)
- Bacillus anthracis (strain A0248): thiI (C3PBB3)
- Bacillus anthracis (strain CDC 684 / NRRL 3495): thiI (C3L9V4)
- Bacillus cereus (strain 03BB102): thiI (C1EUZ5)
- Bacillus cereus (strain AH187): thiI (B7HSI4)
- Bacillus cereus (strain AH820): thiI (B7JS23)
- Bacillus cereus (strain ATCC 10987 / NRS 248): thiI (Q72Z85)
- Bacillus cereus (strain ATCC 14579 / DSM 31 / CCUG 7414 / JCM 2152 / NBRC 15305 / NCIMB 9373 / NCTC 2599 / NRRL B-3711): thiI (Q817B1)
- Bacillus cereus (strain B4264): thiI (B7H703)
- Bacillus cereus (strain G9842): thiI (B7IK47)
- Bacillus cereus (strain Q1): thiI (B9J151)
- Bacillus cereus (strain ZK / E33L): thiI (Q633E8)
- Bacillus cytotoxicus (strain DSM 22905 / CIP 110041 / 391-98 / NVH 391-98): thiI (A7GTS8)
- Bacillus licheniformis (strain ATCC 14580 / DSM 13 / JCM 2505 / CCUG 7422 / NBRC 12200 / NCIMB 9375 / NCTC 10341 / NRRL NRS-1264 / Gibson 46): thiI (Q65G52)
- Bacillus pumilus (strain SAFR-032): thiI (A8FG94)
- Bacillus subtilis (strain 168): thiI (O34595)
- Bacillus thuringiensis (strain Al Hakam): thiI (A0RJN9)
- Bacillus thuringiensis subsp. konkukian (strain 97-27): thiI (Q6HCN0)
- Bacillus velezensis (strain DSM 23117 / BGSC 10A6 / LMG 26770 / FZB42) (Bacillus amyloliquefaciens subsp. plantarum): thiI (A7Z7N3)
- Blochmanniella pennsylvanica (strain BPEN): thiI (Q493G5)
- Brevibacillus brevis (strain 47 / JCM 6285 / NBRC 100599): thiI (C0ZH32)
- Caldanaerobacter subterraneus subsp. tengcongensis (strain DSM 15242 / JCM 11007 / NBRC 100824 / MB4) (Thermoanaerobacter tengcongensis): thiI (Q8R9F0)
- Citrobacter koseri (strain ATCC BAA-895 / CDC 4225-83 / SGSC4696): thiI (A8AK31)
- Clostridioides difficile (strain 630) (Peptoclostridium difficile): thiI (Q189U8)
- Clostridium acetobutylicum (strain ATCC 824 / DSM 792 / JCM 1419 / IAM 19013 / LMG 5710 / NBRC 13948 / NRRL B-527 / VKM B-1787 / 2291 / W): thiI (Q97EY4)
- Clostridium botulinum (strain Alaska E43 / Type E3): thiI (B2UX29)
- Clostridium kluyveri (strain ATCC 8527 / DSM 555 / NBRC 12016 / NCIMB 10680 / K1): thiI (A5N6D9)
- Clostridium kluyveri (strain NBRC 12016): thiI (B9DZV9)
- Clostridium perfringens (strain 13 / Type A): thiI (Q8XKI3)
- Clostridium perfringens (strain ATCC 13124 / DSM 756 / JCM 1290 / NCIMB 6125 / NCTC 8237 / Type A): thiI (Q0TQI5)
- Clostridium perfringens (strain SM101 / Type A): thiI (Q0ST36)
- Colwellia psychrerythraea (strain 34H / ATCC BAA-681) (Vibrio psychroerythus): thiI (Q487C7)
- Coxiella burnetii (strain RSA 493 / Nine Mile phase I): thiI (Q83CD9)
- Desulfurococcus amylolyticus (strain DSM 18924 / JCM 16383 / VKM B-2413 / 1221n) (Desulfurococcus kamchatkensis): thiI (B8D4I6)
- Ectopseudomonas mendocina (strain ymp) (Pseudomonas mendocina): thiI (A4XZX0)
- Edwardsiella ictaluri (strain 93-146): thiI (C5BCI2)
- Enterococcus faecalis (strain ATCC 700802 / V583): thiI (Q82ZW3)
- Erwinia tasmaniensis (strain DSM 17950 / CFBP 7177 / CIP 109463 / NCPPB 4357 / Et1/99): thiI (B2VHS0)
- Escherichia coli (strain 55989 / EAEC): thiI (B7L657)
- Escherichia coli (strain ATCC 8739 / DSM 1576 / NBRC 3972 / NCIMB 8545 / WDCM 00012 / Crooks): thiI (B1J026)
- Escherichia coli (strain K12 / DH10B): thiI (B1XF11)
- Escherichia coli (strain K12 / MC4100 / BW2952): thiI (C4ZTI0)
- Escherichia coli (strain K12): thiI (P77718)
- Escherichia coli (strain SE11): thiI (B6HZM6)
- Escherichia coli (strain SMS-3-5 / SECEC): thiI (B1LJH3)
- Escherichia coli (strain UTI89 / UPEC): thiI (Q1RFB7)
- Escherichia coli O127:H6 (strain E2348/69 / EPEC): thiI (B7UJP6)
- Escherichia coli O139:H28 (strain E24377A / ETEC): thiI (A7ZIH7)
- Escherichia coli O157:H7: thiI (Q8XE74)
- Escherichia coli O157:H7 (strain EC4115 / EHEC): thiI (B5Z3S9)
- Escherichia coli O17:K52:H18 (strain UMN026 / ExPEC): thiI (B7N8X6)
- Escherichia coli O1:K1 / APEC: thiI (A1A892)
- Escherichia coli O45:K1 (strain S88 / ExPEC): thiI (B7MD81)
- Escherichia coli O6:H1 (strain CFT073 / ATCC 700928 / UPEC): thiI (Q8FKB7)
- Escherichia coli O7:K1 (strain IAI39 / ExPEC): thiI (B7NJ74)
- Escherichia coli O8 (strain IAI1): thiI (B7M3R2)
- Escherichia coli O81 (strain ED1a): thiI (B7MQD8)
- Escherichia coli O9:H4 (strain HS): thiI (A7ZX76)
- Escherichia fergusonii (strain ATCC 35469 / DSM 13698 / CCUG 18766 / IAM 14443 / JCM 21226 / LMG 7866 / NBRC 102419 / NCTC 12128 / CDC 0568-73): thiI (B7LMG4)
- Finegoldia magna (strain ATCC 29328 / DSM 20472 / WAL 2508) (Peptostreptococcus magnus): thiI (B0RZV0)
- Geobacillus kaustophilus (strain HTA426): thiI (Q5KW56)
- Geobacillus sp. (strain WCH70): thiI (C5D693)
- Geobacillus thermodenitrificans (strain NG80-2): thiI (A4IRT9)
- Haemophilus ducreyi (strain 35000HP / ATCC 700724): thiI (Q7VKR6)
- Haemophilus influenzae (strain 86-028NP): thiI (Q4QKG3)
- Haemophilus influenzae (strain PittEE): thiI (A5UC48)
- Haemophilus influenzae (strain PittGG): thiI (A5UEV3)
- Halalkalibacterium halodurans (strain ATCC BAA-125 / DSM 18197 / FERM 7344 / JCM 9153 / C-125) (Bacillus halodurans): thiI (Q9K804)
- Halobacterium salinarum (strain ATCC 29341 / DSM 671 / R1): thiI (B0R5A9)
- Halobacterium salinarum (strain ATCC 700922 / JCM 11081 / NRC-1) (Halobacterium halobium): thiI (Q9HQ72)
- Halothermothrix orenii (strain H 168 / OCM 544 / DSM 9562): thiI (B8D0L5)
- Histophilus somni (strain 129Pt) (Haemophilus somnus): thiI (Q0I3G4)
- Histophilus somni (strain 2336) (Haemophilus somnus): thiI (B0UUA1)
- Klebsiella pneumoniae subsp. pneumoniae (strain ATCC 700721 / MGH 78578): thiI (A6T5F6)
- Klebsiella variicola (strain 342) (Klebsiella pneumoniae): thiI (B5Y0W8)
- Lachnoclostridium phytofermentans (strain ATCC 700394 / DSM 18823 / ISDg) (Clostridium phytofermentans): thiI (A9KKT0)
- Lachnospira eligens (strain ATCC 27750 / DSM 3376 / VPI C15-48 / C15-B4) (Eubacterium eligens): thiI (C4Z0P7)
- Lacticaseibacillus casei (strain BL23) (Lactobacillus casei): thiI (B3WDV9)
- Lacticaseibacillus paracasei (strain ATCC 334 / BCRC 17002 / CCUG 31169 / CIP 107868 / KCTC 3260 / NRRL B-441) (Lactobacillus paracasei): thiI (Q039U0)
- Lactiplantibacillus plantarum (strain ATCC BAA-793 / NCIMB 8826 / WCFS1) (Lactobacillus plantarum): thiI (Q88UX4)
- Lactobacillus acidophilus (strain ATCC 700396 / NCK56 / N2 / NCFM): thiI (Q5FKW9)
- Lactobacillus delbrueckii subsp. bulgaricus (strain ATCC BAA-365 / Lb-18): thiI (Q04B89)
- Lactobacillus gasseri (strain ATCC 33323 / DSM 20243 / BCRC 14619 / CIP 102991 / JCM 1131 / KCTC 3163 / NCIMB 11718 / NCTC 13722 / AM63): thiI (Q042N0)
- Lactobacillus helveticus (strain DPC 4571): thiI (A8YUL5)
- Lactobacillus johnsonii (strain CNCM I-12250 / La1 / NCC 533): thiI (Q74K02)
- Lactococcus lactis subsp. cremoris (strain MG1363): thiI (A2RIA6)
- Lactococcus lactis subsp. lactis (strain IL1403) (Streptococcus lactis): thiI (Q9CII1)
- Latilactobacillus sakei subsp. sakei (strain 23K) (Lactobacillus sakei subsp. sakei): thiI (Q38XD3)
- Levilactobacillus brevis (strain ATCC 367 / BCRC 12310 / CIP 105137 / JCM 1170 / LMG 11437 / NCIMB 947 / NCTC 947) (Lactobacillus brevis): thiI (Q03R12)
- Ligilactobacillus salivarius (strain UCC118) (Lactobacillus salivarius): thiI (Q1WT71)
- Limosilactobacillus fermentum (strain NBRC 3956 / LMG 18251) (Lactobacillus fermentum): thiI (B2GAZ4)
- Limosilactobacillus reuteri (strain DSM 20016) (Lactobacillus reuteri): thiI (A5VIU7)
- Limosilactobacillus reuteri subsp. reuteri (strain JCM 1112) (Lactobacillus reuteri): thiI (B2G6C3)
- Listeria innocua serovar 6a (strain ATCC BAA-680 / CLIP 11262): thiI (Q92BB6)
- Listeria monocytogenes serotype 4a (strain HCC23): thiI (B8DHE9)
- Listeria monocytogenes serotype 4b (strain CLIP80459): thiI (C1KVN9)
- Listeria monocytogenes serotype 4b (strain F2365): thiI (Q71Z75)
- Listeria monocytogenes serovar 1/2a (strain ATCC BAA-679 / EGD-e): thiI (Q8Y6U0)
- Listeria welshimeri serovar 6b (strain ATCC 35897 / DSM 20650 / CCUG 15529 / CIP 8149 / NCTC 11857 / SLCC 5334 / V8): thiI (A0AJ41)
- Lysinibacillus sphaericus (strain C3-41): thiI (B1HX36)
- Macrococcoides caseolyticum (strain JCSC5402) (Macrococcus caseolyticus): thiI (B9E7C5)
- Malacoplasma penetrans (strain HF-2) (Mycoplasma penetrans): thiI (Q8EVH8)
- Mannheimia succiniciproducens (strain KCTC 0769BP / MBEL55E): thiI (Q65TP1)
- Marinobacter nauticus (strain ATCC 700491 / DSM 11845 / VT8) (Marinobacter aquaeolei): thiI (A1U6U9)
- Metamycoplasma arthritidis (strain 158L3-1) (Mycoplasma arthritidis): thiI (B3PLZ2)
- Methanobrevibacter smithii (strain ATCC 35061 / DSM 861 / OCM 144 / PS): thiI (A5UKU4)
- Methanocaldococcus jannaschii (strain ATCC 43067 / DSM 2661 / JAL-1 / JCM 10045 / NBRC 100440) (Methanococcus jannaschii): thiI (Q58341)
- Methanosarcina acetivorans (strain ATCC 35395 / DSM 2834 / JCM 12185 / C2A): thiI (Q8TQS4)
- Methanosarcina mazei (strain ATCC BAA-159 / DSM 3647 / Goe1 / Go1 / JCM 11833 / OCM 88) (Methanosarcina frisia): thiI (Q8PU39)
- Methanothermobacter thermautotrophicus (strain ATCC 29096 / DSM 1053 / JCM 10044 / NBRC 100330 / Delta H) (Methanobacterium thermoautotrophicum): thiI (O27720)
- Moorella thermoacetica (strain ATCC 39073 / JCM 9320): thiI (Q2RM06)
- Mycoplasmoides genitalium (strain ATCC 33530 / DSM 19775 / NCTC 10195 / G37) (Mycoplasma genitalium): thiI (P47612)
- Mycoplasmoides pneumoniae (strain ATCC 29342 / M129 / Subtype 1) (Mycoplasma pneumoniae): thiI (P75228)
- Mycoplasmopsis agalactiae (strain NCTC 10123 / CIP 59.7 / PG2) (Mycoplasma agalactiae): thiI (A5IXS0)
- Mycoplasmopsis pulmonis (strain UAB CTIP) (Mycoplasma pulmonis): thiI (Q98PK4)
- Mycoplasmopsis synoviae (strain 53) (Mycoplasma synoviae): thiI (Q4A5Q7)
- Natranaerobius thermophilus (strain ATCC BAA-1301 / DSM 18059 / JW/NM-WN-LF): thiI (B2A8M8)
- Nocardia farcinica (strain IFM 10152): thiI (Q5YY71)
- Oceanobacillus iheyensis (strain DSM 14371 / CIP 107618 / JCM 11309 / KCTC 3954 / HTE831): thiI (Q8EPB3)
- Pasteurella multocida (strain Pm70): thiI (P57849)
- Pectobacterium atrosepticum (strain SCRI 1043 / ATCC BAA-672) (Erwinia carotovora subsp. atroseptica): thiI (Q6D841)
- Pectobacterium carotovorum subsp. carotovorum (strain PC1): thiI (C6DB40)
- Pediococcus pentosaceus (strain ATCC 25745 / CCUG 21536 / LMG 10740 / 183-1w): thiI (Q03EN8)
- Photobacterium profundum (strain SS9): thiI (Q6LU02)
- Photorhabdus laumondii subsp. laumondii (strain DSM 15139 / CIP 105565 / TT01) (Photorhabdus luminescens subsp. laumondii): thiI (Q7N0J9)
- Proteus mirabilis (strain HI4320): thiI (B4EU34)
- Pseudomonas aeruginosa (strain ATCC 15692 / DSM 22644 / CIP 104116 / JCM 14847 / LMG 12228 / 1C / PRS 101 / PAO1): thiI (Q9HU66)
- Pseudomonas aeruginosa (strain LESB58): thiI (B7V3L1)
- Pseudomonas aeruginosa (strain UCBPP-PA14): thiI (Q02EP8)
- Pseudomonas fluorescens (strain Pf0-1): thiI (Q3KJG6)
- Pseudomonas fluorescens (strain SBW25): thiI (C3K7D0)
- Pseudomonas paraeruginosa (strain DSM 24068 / PA7) (Pseudomonas aeruginosa (strain PA7)): thiI (A6VDN5)
- Pseudomonas putida (strain ATCC 47054 / DSM 6125 / CFBP 8728 / NCIMB 11950 / KT2440): thiI (Q88CY4)
- Pseudomonas syringae pv. syringae (strain B728a): thiI (Q4ZLX9)
- Pseudomonas syringae pv. tomato (strain ATCC BAA-871 / DC3000): thiI (Q88AM9)
- Psychromonas ingrahamii (strain DSM 17664 / CCUG 51855 / 37): thiI (A1SWV3)
- Pyrobaculum aerophilum (strain ATCC 51768 / DSM 7523 / JCM 9630 / CIP 104966 / NBRC 100827 / IM2): thiI (Q8ZT61)
- Saccharolobus islandicus (strain L.S.2.15 / Lassen #1) (Sulfolobus islandicus): thiI (C3MR91)
- Saccharolobus islandicus (strain M.14.25 / Kamchatka #1) (Sulfolobus islandicus): thiI (C3MXI0)
- Saccharolobus islandicus (strain M.16.27) (Sulfolobus islandicus): thiI (C3MZC6)
- Saccharolobus islandicus (strain M.16.4 / Kamchatka #3) (Sulfolobus islandicus): thiI (C4KIK6)
- Saccharolobus islandicus (strain Y.G.57.14 / Yellowstone #1) (Sulfolobus islandicus): thiI (C3N7E8)
- Saccharolobus islandicus (strain Y.N.15.51 / Yellowstone #2) (Sulfolobus islandicus): thiI (C3NG28)
- Saccharolobus solfataricus (strain ATCC 35092 / DSM 1617 / JCM 11322 / P2) (Sulfolobus solfataricus): thiI (Q980G6)
- Saccharophagus degradans (strain 2-40 / ATCC 43961 / DSM 17024): thiI (Q21NG2)
- Salmonella agona (strain SL483): thiI (B5EXG6)
- Salmonella arizonae (strain ATCC BAA-731 / CDC346-86 / RSK2980): thiI (A9MM39)
- Salmonella choleraesuis (strain SC-B67): thiI (Q57SD9)
- Salmonella dublin (strain CT_02021853): thiI (B5FKT0)
- Salmonella enteritidis PT4 (strain P125109): thiI (B5QTH3)
- Salmonella gallinarum (strain 287/91 / NCTC 13346): thiI (B5R6S6)
- Salmonella heidelberg (strain SL476): thiI (B4T8R6)
- Salmonella newport (strain SL254): thiI (B4SWR7)
- Salmonella paratyphi A (strain AKU_12601): thiI (B5BDA7)
- Salmonella paratyphi A (strain ATCC 9150 / SARB42): thiI (Q5PFQ4)
- Salmonella paratyphi B (strain ATCC BAA-1250 / SPB7): thiI (A9MX06)
- Salmonella paratyphi C (strain RKS4594): thiI (C0Q7V0)
- Salmonella schwarzengrund (strain CVM19633): thiI (B4TMA5)
- Salmonella typhi: thiI (Q8Z8X1)
- Salmonella typhimurium (strain LT2 / SGSC1412 / ATCC 700720): thiI (P55913)
- Serratia proteamaculans (strain 568): thiI (A8GAP5)
- Shewanella amazonensis (strain ATCC BAA-1098 / SB2B): thiI (A1S8C9)
- Shewanella baltica (strain OS155 / ATCC BAA-1091): thiI (A3D2B7)
- Shewanella baltica (strain OS185): thiI (A6WL09)
- Shewanella baltica (strain OS195): thiI (A9KTM0)
- Shewanella baltica (strain OS223): thiI (B8EAU2)
- Shewanella denitrificans (strain OS217 / ATCC BAA-1090 / DSM 15013): thiI (Q12L31)
- Shewanella frigidimarina (strain NCIMB 400): thiI (Q07ZD9)
- Shewanella halifaxensis (strain HAW-EB4): thiI (B0TQ31)
- Shewanella loihica (strain ATCC BAA-1088 / PV-4): thiI (A3QGN4)
- Shewanella oneidensis (strain ATCC 700550 / JCM 31522 / CIP 106686 / LMG 19005 / NCIMB 14063 / MR-1): thiI (Q8EGR4)
- Shewanella pealeana (strain ATCC 700345 / ANG-SQ1): thiI (A8H6W6)
- Shewanella piezotolerans (strain WP3 / JCM 13877): thiI (B8CQH4)
- Shewanella putrefaciens (strain CN-32 / ATCC BAA-453): thiI (A4Y4X5)
- Shewanella sediminis (strain HAW-EB3): thiI (A8FYK5)
- Shewanella sp. (strain ANA-3): thiI (A0KZA4)
- Shewanella sp. (strain MR-4): thiI (Q0HGM0)
- Shewanella sp. (strain MR-7): thiI (Q0HSX1)
- Shewanella sp. (strain W3-18-1): thiI (A1RLU8)
- Shewanella woodyi (strain ATCC 51908 / MS32): thiI (B1KQY3)
- Shigella boydii serotype 18 (strain CDC 3083-94 / BS512): thiI (B2U4M7)
- Shigella boydii serotype 4 (strain Sb227): thiI (Q325H8)
- Shigella dysenteriae serotype 1 (strain Sd197): thiI (Q32JI1)
- Shigella flexneri: thiI (Q83SG1)
- Shigella flexneri serotype 5b (strain 8401): thiI (Q0T7G6)
- Shigella sonnei (strain Ss046): thiI (Q3Z4Y6)
- Shouchella clausii (strain KSM-K16) (Alkalihalobacillus clausii): thiI (Q5WEC6)
- Sodalis glossinidius (strain morsitans): thiI (Q2NV91)
- Staphylococcus aureus (strain COL): thiI (Q5HF59)
- Staphylococcus aureus (strain JH1): thiI (A6U2I2)
- Staphylococcus aureus (strain JH9): thiI (A5ITN8)
- Staphylococcus aureus (strain MRSA252): thiI (Q6GFZ2)
- Staphylococcus aureus (strain MSSA476): thiI (Q6G8L2)
- Staphylococcus aureus (strain MW2): thiI (Q8NW49)
- Staphylococcus aureus (strain Mu3 / ATCC 700698): thiI (A7X3E5)
- Staphylococcus aureus (strain Mu50 / ATCC 700699): thiI (Q931P5)
- Staphylococcus aureus (strain N315): thiI (Q99TE8)
- Staphylococcus aureus (strain NCTC 8325 / PS 47): thiI (Q2FXL1)
- Staphylococcus aureus (strain Newman): thiI (A6QHP9)
- Staphylococcus aureus (strain USA300 / TCH1516): thiI (A8Z2N1)
- Staphylococcus aureus (strain USA300): thiI (Q2FG23)
- Staphylococcus aureus (strain bovine RF122 / ET3-1): thiI (Q2YTF0)
- Staphylococcus epidermidis (strain ATCC 12228 / FDA PCI 1200): thiI (Q8CNW7)
- Staphylococcus epidermidis (strain ATCC 35984 / DSM 28319 / BCRC 17069 / CCUG 31568 / BM 3577 / RP62A): thiI (Q5HNJ0)
- Staphylococcus haemolyticus (strain JCSC1435): thiI (Q4L756)
- Staphylococcus saprophyticus subsp. saprophyticus (strain ATCC 15305 / DSM 20229 / NCIMB 8711 / NCTC 7292 / S-41): thiI (Q49YE8)
- Streptococcus agalactiae serotype III (strain NEM316): thiI (Q8E4F9)
- Streptococcus agalactiae serotype Ia (strain ATCC 27591 / A909 / CDC SS700): thiI (Q3K0E0)
- Streptococcus agalactiae serotype V (strain ATCC BAA-611 / 2603 V/R): thiI (Q8DYV1)
- Streptococcus equi subsp. equi (strain 4047): thiI (C0M8U4)
- Streptococcus equi subsp. zooepidemicus (strain H70): thiI (C0MGK8)
- Streptococcus gordonii (strain Challis / ATCC 35105 / BCRC 15272 / CH1 / DL1 / V288): thiI (A8AWF4)
- Streptococcus mutans serotype c (strain ATCC 700610 / UA159): thiI (Q8DUR1)
- Streptococcus pneumoniae (strain 70585): thiI (C1C6L4)
- Streptococcus pneumoniae (strain ATCC 700669 / Spain 23F-1): thiI (B8ZNS6)
- Streptococcus pneumoniae (strain ATCC BAA-255 / R6): thiI (Q8DQ92)
- Streptococcus pneumoniae (strain CGSP14): thiI (B2IP11)
- Streptococcus pneumoniae (strain Hungary19A-6): thiI (B1IB49)
- Streptococcus pneumoniae (strain JJA): thiI (C1CDN0)
- Streptococcus pneumoniae (strain P1031): thiI (C1CJW9)
- Streptococcus pneumoniae (strain Taiwan19F-14): thiI (C1CS14)
- Streptococcus pneumoniae serotype 19F (strain G54): thiI (B5E3Y2)
- Streptococcus pneumoniae serotype 2 (strain D39 / NCTC 7466): thiI (Q04L36)
- Streptococcus pneumoniae serotype 4 (strain ATCC BAA-334 / TIGR4): thiI (Q97RE1)
- Streptococcus pyogenes serotype M1: thiI (Q9A0D8)
- Streptococcus pyogenes serotype M12 (strain MGAS2096): thiI (Q1JCG0)
- Streptococcus pyogenes serotype M12 (strain MGAS9429): thiI (Q1JMD8)
- Streptococcus pyogenes serotype M18 (strain MGAS8232): thiI (Q8P1G9)
- Streptococcus pyogenes serotype M2 (strain MGAS10270): thiI (Q1JHI4)
- Streptococcus pyogenes serotype M28 (strain MGAS6180): thiI (Q48U81)
- Streptococcus pyogenes serotype M3 (strain ATCC BAA-595 / MGAS315): thiI (P0DF94)
- Streptococcus pyogenes serotype M3 (strain SSI-1): thiI (P0DF95)
- Streptococcus pyogenes serotype M4 (strain MGAS10750): thiI (Q1J7A5)
- Streptococcus pyogenes serotype M49 (strain NZ131): thiI (B5XKV0)
- Streptococcus pyogenes serotype M5 (strain Manfredo): thiI (A2RF72)
- Streptococcus pyogenes serotype M6 (strain ATCC BAA-946 / MGAS10394): thiI (Q5XCT0)
- Streptococcus sanguinis (strain SK36): thiI (A3CMR7)
- Streptococcus suis (strain 05ZYH33): thiI (A4VUF4)
- Streptococcus suis (strain 98HAH33): thiI (A4W0P5)
- Streptococcus uberis (strain ATCC BAA-854 / 0140J): thiI (B9DU51)
- Sulfolobus acidocaldarius (strain ATCC 33909 / DSM 639 / JCM 8929 / NBRC 15157 / NCIMB 11770): thiI (Q4J6G3)
- Sulfurisphaera tokodaii (strain DSM 16993 / JCM 10545 / NBRC 100140 / 7) (Sulfolobus tokodaii): thiI (Q96YE5)
- Thermoanaerobacter pseudethanolicus (strain ATCC 33223 / 39E) (Clostridium thermohydrosulfuricum): thiI (B0K8J2)
- Thermoanaerobacter sp. (strain X514): thiI (B0K3I5)
- Thermococcus kodakarensis (strain ATCC BAA-918 / JCM 12380 / KOD1) (Pyrococcus kodakaraensis (strain KOD1)): thiI (Q5JCY1)
- Thermoplasma acidophilum (strain ATCC 25905 / DSM 1728 / JCM 9062 / NBRC 15155 / AMRC-C165): thiI (Q9HKT9)
- Thermoplasma volcanium (strain ATCC 51530 / DSM 4299 / JCM 9571 / NBRC 15438 / GSS1): thiI (Q97AK6)
- Thermotoga maritima (strain ATCC 43589 / DSM 3109 / JCM 10099 / NBRC 100826 / MSB8): thiI (Q9X220)
- Thermus thermophilus (strain ATCC 27634 / DSM 579 / HB8): thiI (Q5SHD4)
- Thermus thermophilus (strain ATCC BAA-163 / DSM 7039 / HB27): thiI (Q72HP1)
- Tolumonas auensis (strain DSM 9187 / NBRC 110442 / TA 4): thiI (C4LAC1)
- Treponema pallidum (strain DSM 117211 / Nichols): thiI (O83570)
- Treponema pallidum subsp. pallidum (strain SS14): thiI (B2S3F1)
- Ureaplasma parvum serovar 3 (strain ATCC 27815 / 27 / NCTC 11736): thiI (B1AJ58)
- Ureaplasma parvum serovar 3 (strain ATCC 700970): thiI (Q9PQ71)
- Ureaplasma urealyticum serovar 10 (strain ATCC 33699 / Western): thiI (B5ZBR5)
- Vibrio atlanticus (strain LGP32) (Vibrio splendidus (strain Mel32)): thiI (B7VJ96)
- Vibrio campbellii (strain ATCC BAA-1116): thiI (A7MYC5)
- Vibrio cholerae serotype O1 (strain ATCC 39315 / El Tor Inaba N16961): thiI (Q9KTK8)
- Vibrio parahaemolyticus serotype O3:K6 (strain RIMD 2210633): thiI (Q87RT6)
- Vibrio vulnificus (strain CMCP6): thiI (Q8DFA8)
- Vibrio vulnificus (strain YJ016): thiI (Q7MN44)
- Yersinia enterocolitica serotype O:8 / biotype 1B (strain NCTC 13174 / 8081): thiI (A1JNR2)
- Yersinia pestis: thiI (Q8ZC49)
- Yersinia pestis (strain Pestoides F): thiI (A4TPF8)
- Yersinia pestis bv. Antiqua (strain Angola): thiI (A9QZR9)
- Yersinia pestis bv. Antiqua (strain Antiqua): thiI (Q1C4J3)
- Yersinia pestis bv. Antiqua (strain Nepal516): thiI (Q1CL83)
- Yersinia pseudotuberculosis serotype I (strain IP32953): thiI (Q66DV0)
- Yersinia pseudotuberculosis serotype IB (strain PB1/+): thiI (B2K6U1)
- Yersinia pseudotuberculosis serotype O:1b (strain IP 31758): thiI (A7FLE0)
- Yersinia pseudotuberculosis serotype O:3 (strain YPIII): thiI (B1JID5)
